MicroRNA-9 as a paradoxical but critical regulator of cancer metastasis: Implications in personalized medicine
MicroRNA-9 as a paradoxical but critical regulator of cancer metastasis: Implications in personalized medicine. Yichen Liu, et al. Genes Dis. 2021 Nov;8(6):759-768. PMC8427239, F1

The underlying mechanisms contributing to miR-9-mediated regulation on breast cancer metastasis. MiR-9 is regulated by PDGFR, MYC/MYCN, miR-7/c-Myc signal and promotes metastasis via targeting STARD13, E-cadherin, FOXI1, CYP4Z1, LIFR, PTEN and DUSP14 signal pathway.

Automatic matches of the figure's words to Homo sapiens gene names (unchecked): STARD13, CDH1, MYC, MYCN, FOXO1, CYP4Z1, LIFR, PTEN, DUSP14
Automatic matches of the figure's words to Mus musculus gene names (unchecked): Stard13, Cdh1, Myc, Mycn, Foxo1, Lifr, Pten, Dusp14
